Curated chemical-gene interactions, Comparative Toxicogenomics Database
Organism: Rattus norvegicus

Effects on cell and tissue processes:
- [daidzein affects hormone metabolic process] which results in decreased abundance of the compound, in Plasma (PMID 39954026)
- [amitraz results in decreased norepinephrine catabolic process] which results in decreased abundance of the compound, in Prefrontal Cortex (PMID 28463726)
- [amitraz results in decreased norepinephrine catabolic process] which results in decreased abundance of the compound, in Corpus Striatum (PMID 28463726)
- [amitraz results in decreased norepinephrine catabolic process] which results in decreased abundance of the compound, in Hippocampus (PMID 28463726)
- Tamoxifen inhibits the reaction [[amitraz results in decreased norepinephrine catabolic process] which results in decreased abundance of the compound], in Prefrontal Cortex (PMID 28463726)
- Tamoxifen inhibits the reaction [[amitraz results in decreased norepinephrine catabolic process] which results in decreased abundance of the compound], in Corpus Striatum (PMID 28463726)
- Tamoxifen inhibits the reaction [[amitraz results in decreased norepinephrine catabolic process] which results in decreased abundance of the compound], in Hippocampus (PMID 28463726)
- [Tamoxifen results in increased norepinephrine catabolic process] which results in increased abundance of the compound, in Prefrontal Cortex (PMID 28463726)
- [Tamoxifen results in increased norepinephrine catabolic process] which results in increased abundance of the compound, in Corpus Striatum (PMID 28463726)
- [Tamoxifen results in increased norepinephrine catabolic process] which results in increased abundance of the compound, in Hippocampus (PMID 28463726)

Compound: Methoxyhydroxyphenylglycol (MeSH D008734)
